Target: DPYSL2
Organism: Homo sapiens
Identifier: Q16555
Protein name: Dihydropyrimidinase-related protein 2

Regulation collected from pathway and interaction resources:
- CDK5 (Cyclin-dependent kinase 5) inhibits (majority of sources) or activates DPYSL2 [HPRD, KEGG, PhosphoSite, REACH, RLIMS-P, SIGNOR, Sparser, Wang, iPTMnet, phosphoELM; PMID 15652488, 17902168, 25147500, 26555036, 32019603, 32778769, 33401710, 34330827, 34831395, 15483118, 15676027, 16611631, 18220421, 19541473, 20961402, 21822644, 21943307, 22279220, 22826151, 23044265, 23308041, 23776568, 25040932, 25104922, 25628530, 26819770, 27149854, 27392015, 27609071, 28077789, 28445771, 28648892, 28660485, 28674493, 29758318, 29847471, 30565051, 30915713, 31080913, 31246731, 31771416, 32571373, 32655376, 32773603, 32804096, 33478555]
- GSK3B (Glycogen synthase kinase-3 beta) inhibits (majority of sources) or activates DPYSL2 [BEL-Large-Corpus, HPRD, HPRD-phos, KEGG, PhosphoNetworks, PhosphoPoint, PhosphoSite, REACH, RLIMS-P, Reactome, SIGNOR, SPIKE, Sparser, iPTMnet, phosphoELM; PMID 15652488, 16964243, 18491316, 18669648, 19413330, 19651622, 15345747, 15466863, 24133216, 15212693, 15483118, 16190365, 16230462, 19541473, 19666111, 20961402, 21345331, 23308041, 24416616, 24765134, 24904280, 24923837, 25040932, 25104922, 25628530, 25995380, 26952865, 27079722, 27392015, 28077789, 28674493, 30816227, 31069225, 31453129, 31453382, 31771416, 32019603, 32610629, 32655376, 32804096, 33805800, 16568235]
- FYN (Tyrosine-protein kinase Fyn) acts on DPYSL2 [REACH, RLIMS-P, Sparser, dbPTM, iPTMnet; PMID 19652227, 22443207, 30565051, 31680630, 32655376, 19690332]
- ROCK2 (Rho-associated protein kinase 2) activates DPYSL2 [CA1, Cui2007, HPRD, PhosphoPoint, PhosphoSite, SIGNOR, Wang, iPTMnet, phosphoELM; PMID 10818093, 21421798, 22443207, 29926835]
- FER (Tyrosine-protein kinase Fer) acts on DPYSL2 [PhosphoSite, REACH, Sparser; PMID 29396402, 32655376]
- ROCK1 (Rho-associated protein kinase 1) acts on DPYSL2 [HPRD, PhosphoPoint, PhosphoSite, SIGNOR, iPTMnet, phosphoELM; PMID 10818093, 12482610]
- GSK3A (Glycogen synthase kinase-3 alpha) acts on DPYSL2 [HPRD, PhosphoSite, RLIMS-P, iPTMnet, phosphoELM; PMID 17902168]
- TTBK1 (Tau-tubulin kinase 1) activates DPYSL2 [REACH, SIGNOR, Sparser; PMID 32019603]
- Signalling regulators without a cited paper, each acts on DPYSL2: DYRK2 [HPRD, PhosphoSite, iPTMnet, phosphoELM]; YES1 [PhosphoSite, iPTMnet]
- Signalling regulators without a cited paper, each activates DPYSL2: NTF3 [Wang]
- AR (Androgen receptor) regulates transcription of DPYSL2 [HTRIdb; PMID 20610535]
- FOXP3 (Forkhead box protein P3) regulates transcription of DPYSL2 [HTRIdb; PMID 20554955]
- GATA1 (Erythroid transcription factor) induces transcription of DPYSL2 [TRRUST, DoRothEA confidence D; PMID 15207709]
- GATA2 (Endothelial transcription factor GATA-2) induces transcription of DPYSL2 [PAZAR, TRRUST, DoRothEA confidence A; PMID 15207709]
- PAX3 (Paired box protein Pax-3) induces transcription of DPYSL2 [TRRUST, DoRothEA confidence D; PMID 17229153]
- SMAD1 (SMAD family member 1) represses transcription of DPYSL2 [ExTRI, NTNU.Curated, ReMap, DoRothEA confidence D; PMID 20926379]
- SMAD4 (SMAD family member 4) represses transcription of DPYSL2 [NTNU.Curated; PMID 20926379]
- SP1 (Transcription factor Sp1) induces transcription of DPYSL2 [ExTRI, NTNU.Curated, ReMap, TRRUST, DoRothEA confidence B; PMID 15207709]
- hsa-miR-181c targets the mRNA of DPYSL2 [miRTarBase; PMID 23667495]
- hsa-miR-224-5p targets the mRNA of DPYSL2 [miRTarBase; PMID 23667495]
- hsa-miR-452 targets the mRNA of DPYSL2 [miRTarBase; PMID 23667495]
- Small molecules without a cited paper, each acts on DPYSL2: 10113978, 216239, 53235510, 5329102, 67462786, 71621331, 86705695 [CancerDrugsDB]
- Phosphorylation at Tyr32 by FYN [REACH, RLIMS-P, Sparser, dbPTM; PMID 19652227, 22443207, 30565051, 31680630, 32655376, 19690332]
- Phosphorylation at Tyr479 by FER [PhosphoSite, REACH, Sparser; PMID 32655376]; YES1 [PhosphoSite]
- Phosphorylation at Tyr499 by FER [PhosphoSite, REACH, Sparser; PMID 32655376]
- Phosphorylation at Thr509 by GSK3B [KEA, PhosphoSite, REACH, RLIMS-P, Reactome, SIGNOR, Sparser, phosphoELM; PMID 15345747, 15466863, 16964243, 19541473, 20961402, 23308041, 24416616, 24765134, 24904280, 25040932, 25628530, 27392015, 28674493, 31453129, 31771416, 32610629, 32655376, 32804096]
- Phosphorylation at Thr514 by GSK3B [BEL-Large-Corpus, HPRD, KEA, PhosphoNetworks, PhosphoSite, REACH, RLIMS-P, Reactome, SIGNOR, Sparser, phosphoELM; PMID 15652488, 16964243, 18491316, 18669648, 19413330, 19651622, 15466863, 15212693, 16190365, 16230462, 20961402, 21345331, 24765134, 24904280, 24923837, 25040932, 25628530, 25995380, 26952865, 27392015, 28077789, 28674493, 30816227, 31069225, 31453129, 31453382, 31771416, 32019603, 32610629, 32655376, 33805800]; TTBK1 [REACH, SIGNOR, Sparser; PMID 32019603]
- Phosphorylation at Ser518 by GSK3B [KEA, PhosphoNetworks, PhosphoSite, REACH, RLIMS-P, Reactome, SIGNOR, Sparser, phosphoELM; PMID 15466863, 15483118, 15652488, 20961402, 24765134, 24904280, 25628530, 28674493, 31771416, 32655376]; GSK3A [PhosphoSite]
- Phosphorylation at Ser522 by CDK5 [PhosphoSite, REACH, RLIMS-P, SIGNOR, Sparser; PMID 15483118, 15652488, 15676027, 16611631, 17902168, 18220421, 19541473, 20961402, 21822644, 21943307, 22279220, 22826151, 23044265, 23308041, 23776568, 25040932, 25104922, 25628530, 26555036, 26819770, 27149854, 27392015, 27609071, 28077789, 28445771, 28648892, 28660485, 28674493, 29758318, 29847471, 30565051, 30915713, 31080913, 31246731, 31771416, 32019603, 32571373, 32655376, 32773603, 32804096, 33478555]; DYRK2 [PhosphoSite]
- Phosphorylation at Thr555 by ROCK2 [KEA, PhosphoSite, SIGNOR, phosphoELM; PMID 10818093]; ROCK1 [HPRD, KEA, PhosphoSite, SIGNOR; PMID 10818093]
- Binding partners, no direction known: CRMP1 [HPRD, HuRI, IntAct, Lit-BM-17; PMID 12482610, 21900206, 24722188, 32296183]; DPYSL2 [HINT, HuRI, IntAct; PMID 17250651, 18699782, 28044206, 28878401, 29396402, 31591136, 36450447, 21516116, 25416956, 29892012, 31515488, 32296183]; DPYSL3 [HINT, HuRI, IntAct; PMID 33961781, 25416956, 29892012, 31515488, 32296183]; DPYSL4 [HINT, IntAct; PMID 33961781, 21900206]; DPYSL5 [HINT, HPRD, HuRI, IntAct, KEGG; PMID 33961781, 10956643, 25416956, 29892012, 31515488, 32296183]; GORASP2 [HuRI, IntAct; PMID 25416956, 29892012, 31515488, 32296183]

Intercellular roles and location: intracellular
NetPath pathways: Brain-derived neurotrophic factor (BDNF); T Cell Receptor (TCR)